UPF3B
Type: protein
Organism: Homo sapiens
Identifier: Q9BZI7
Protein name: Regulator of nonsense transcripts 3B

Curated causal relations that act on it:
- SATB2 (DNA-binding protein SATB2) increases the expression of UPF3B by transcriptional regulation (indirect).
  Evidence (PMID 23925499; Homo sapiens, HEK-293 cell): chromatin immunoprecipitation demonstrates that SATB2 binds to the UPF3B promoter, and a luciferase reporter assay confirmed that SATB2 expression significantly activates gene transcription using the UPF3B promoter.